Enzyme: JAK
Species: Drosophila melanogaster
Database: iPTMnet
Note: the organism is that of the substrates

Substrates (phosphorylation sites) (1):
- Stat92E (Signal-transducer and activator of transcription protein at 92E): Y711 (UniProt); PMID 18327897
